Automatic matches of the figure's words to Homo sapiens gene names (unchecked): APCS, CD86, CD80, CD28, LAG3, CEACAM1, HMGB1, FGL1, TIGIT

Caption: The T-cell-mediated immune response relies on two distinct signals. It begins with antigen presentation by the major histocompatibility complex (MHC) molecules to the T cell receptor (TCR)–CD3 complex, which serves as the first activation signal. Antigen presentation via MHC receptors can be mediated by either MHC class I (MHC-I) or class II (MHC-II). MHC-I presents endogenous or viral antigens to CD8+ T cells, whereas MHC-II presents exogenous antigens, processed in the endolysosomal pathway, to CD4+ T cells. This process is accompanied by a co-stimulatory signal, where co-stimulatory receptors (e.g. CD28) interact with their ligands (e.g. CD80 and CD86) found on antigen-presenting cells (APCs). Note that several co-stimulatory receptors have been described, and only the chief co-stimulatory receptor, CD28, is depicted here. Immune checkpoint receptors, typically expressed on activated T cells, bind to their corresponding ligands on APCs to restrain stimulatory immune signalling. Most immune checkpoint receptors lack a clear molecular signature that defines their inhibitory roles. Generally, they can either initiate an inhibitory signalling cascade in immune cells (the best-characterised for PD-1) or displace co-stimulatory receptors for ligand binding (see CTLA-4). CD80 can be found in monomeric and dimeric forms, and monomeric CD80 can heterodimerise with PD-L1 in cis. This restricts dimeric CD80 interaction with CTLA-4 and PD-L1 binding to PD-1 but preserves CD80–CD28 binding, further adding another layer of complexity to how cell surface immune checkpoint receptors can modulate immune signalling output. PD-L1, programmed death ligand 1; PD-L2, programmed death ligand 2; PD-1, programmed cell death protein 1; CTLA-4, cytotoxic T lymphocyte-associated antigen 4; LAG-3, lymphocyte activation gene 3; TIM-3, T cell immunoglobulin and mucin domain-containing protein 3; TIGIT, T cell immunoreceptor with immunoglobulin and ITIM domains; VISTA, V-domain Ig suppressor of T cell activation; VSIG-3, V-set and Ig domain-containing 3; CEACAM1, carcinoembryonic antigen-related cell adhesion molecule 1; FGL1, fibrinogen-like protein 1; LSECtin, liver and lymph node sinusoidal endothelial cell C-type lectin; HMGB1, high-mobility group protein B1; PtdSer, phosphatidylserine
Paper: Proteostasis of immune checkpoint receptors. Pei Yee Tey, et al. Biochem J. 2025 Dec;482(19). PMC12794375, F1
Pathway figure: Immune checkpoint receptors and their ligands
